Reaction: H(+) (MNXM1) + 2-oxo-dAMP (MNXM5469) + phosphate (MNXM9) = 2-oxo-dADP (MNXM97187) + H2O (WATER)
Mass and charge balanced.
Compounds:
- H(+) (MNXM1; mnx:PROTON), H, charge 1, SMILES [H+]
- 2-oxo-dAMP (MNXM5469; chebi:63212), C10H12N5O7P, charge -2, SMILES NC1=NC(=O)NC2=C1N=CN2[C@H]1C[C@H](O)[C@@H](COP(=O)([O-])[O-])O1
- phosphate (MNXM9; chebi:43474), HO4P, charge -2, SMILES [H]OP(=O)([O-])[O-]
- 2-oxo-dADP (MNXM97187; chebi:71363), C10H12N5O10P2, charge -3, SMILES NC1=NC(=O)NC2=C1N=CN2[C@H]1C[C@H](O)[C@@H](COP(=O)([O-])OP(=O)([O-])[O-])O1
- H2O (WATER; mnx:WATER), H2O, charge 0, SMILES [H]O[H]

The same reaction in each source database:
- MetaCyc: 2-hydroxy-dADP + H2O => 2-hydroxy-dAMP + phosphate + H+
- Rhea: 2-oxo-dADP + H2O = 2-oxo-dAMP + phosphate + H(+)

Names: 8-oxo-dGDP phosphatase
EC numbers: 3.6.1.58 (8-oxo-dGDP phosphatase)
Source identifiers: MetaCyc RXN-20669, Rhea 35223
MetaNetX MNXR167042
